Subunit: ALKBH2
Organism: Homo sapiens

Complexes listed under this subunit:
- ALKBH2 x2 [PDB; PDB:3rzl]